TRIM51
Type: protein
Organism: Homo sapiens
Identifier: Q9BSJ1
Protein name: Tripartite motif-containing protein 51

Curated causal relations that act on it:
Ub:E2 (complex: E2 conjugating enzyme, Ubiquitin) up-regulates the activity of TRIM51 by ubiquitination.
  Evidence (PMID 34199813; Homo sapiens): The ubiquitination process is mediated sequentially by three classes of enzymes consisting of a Ub-activating enzyme E1, a Ub-conjugating enzyme E2, and a Ub ligase E3. Ub is first activated by E1 in an adenosine 5′-triphosphate (ATP)-dependent manner t